Candidate Homo sapiens genes, from OCR of the figure and alias matching: MYOPARR, POLI, DDX17, H19
Candidate Mus musculus genes, from OCR of the figure and alias matching: Myoparr, Poli, Ddx17, Mir206, H19

Caption: Although Ddx17 and PCAF bind to the myogenin promoter, the interaction between Ddx17 and PCAF is weak in the absence of Myoparr. Thus, occupancies of both Ddx17 and PCAF on the myogenin promoter are not sufficient for maximum Pol II recruitment to the myogenin promoter. After binding to the myogenin promoter, Myoparr interacts with Ddx17 to promote the Ddx17‐PCAF interaction. Enhanced Ddx17‐PCAF interaction by Myoparr may be sufficient for maximum Pol II recruitment to the myogenin promoter. Thus, Myoparr is required for specification of myoblast lineage into myogenic differentiation through the Myoparr (upstream) and myogenin (downstream) pathway. In addition, Myoparr is involved in the regulation of myoblast cell cycle withdrawal by activating the expression of myogenic regulatory miRNAs in a myogenin‐independent manner.
Paper: Myogenin promoter‐associated lncRNA  Myoparr is essential for myogenic differentiation. Keisuke Hitachi, et al. EMBO Rep. 2019 Mar;20(3):e47468. PMC6399612, F9
Pathway figure: Myogenin promoter‐associated lncRNA  Myoparr is essential for myogenic differentiation
